Relations of Homo sapiens CDK12 in PhosphoSitePlus, through Pathway Commons

CDK12 changes the state of POLR2A [PMID 10364292, 10886368, 10958691, 10995388, 11425311, 12721286 and 72 more].
CDK12 controls phosphorylation of PAK2 [PMID 18452278, 18669648, 19362540, 20071362, 20562096, 20686112 and 18 more]; POLR2A [PMID 10364292, 10886368, 10958691, 10995388, 11425311, 12721286 and 70 more]; TP63 [PMID 23166821, 30301786, 34761935].
CDK12 has its phosphorylation controlled by CDK7 [PMID 17192257, 18452278, 18669648, 18691976, 19276368, 19369195 and 26 more].